Organism: Homo sapiens
Source: PhosphoSitePlus regulatory sites

Modified sites with a known effect (13):
- S83 phosphorylation: ATRGRGSsVGGGSRR | function: enzymatic activity, inhibited; enzymatic activity, induced; phosphorylation | process: carcinogenesis, induced; apoptosis, altered; apoptosis, inhibited; signaling pathway regulation; transcription, altered | note: regulates ASK1-MAPK pathway | PMID 11154276; 12697749; 14500571; 15782121; 16532036; 18794113; 19749799; 23608533; 26912789; 30205811
- R89 methylation: SSVGGGSrRTTVAYV | function: molecular association, regulation; phosphorylation | protein binding: Akt1 (induced) | note: methylation of ASK1 at Arg89 promotes the phosphorylation of ASK1 at S83 | PMID 26912789
- K535 sumoylation: TTEQPVAkQELVDFW | domain MAP3K_TRAF_bd | function: molecular association, regulation | process: apoptosis, inhibited | protein binding: ASK1 (disrupted); SUMO1 (induced) | note: ASK1 is not sumoylated but SUMO1 interaction inhibits the oligomerization  of ASK1 | PMID 16142216
- Y718 phosphorylation: IPERDSRySQPLHEE | domain Pkinase | function: protein degradation; molecular association, regulation | protein binding: SOCS1 (induced) | note: SHP2 dephosphorylation of ASK1 Y798 disrupts binding of ASK1 to SOCS1 and induces apoptosis. | PMID 19287004
- T813 phosphorylation: GDNVLINtYSGVLKI | domain Pkinase | process: transcription, altered | PMID 17937911
- T825 phosphorylation: LKISDFGtSKRLAGI | domain Pkinase | function: protein conformation; enzymatic activity, induced | process: apoptosis, induced; transcription, induced | note: dimerization | PMID 28888991
- T838 phosphorylation: GINPCTEtFTGTLQY | domain Pkinase | function: activity, induced; molecular association, regulation; phosphorylation; enzymatic activity, induced | process: cell cycle regulation; carcinogenesis, induced; apoptosis, altered; apoptosis, induced; transcription, altered; cell growth, induced; cell adhesion, altered; translation, induced | protein binding: TXN (disrupted); 14-3-3 beta (disrupted) | note: induces phosphorylation of JNK and p38; Regulates invadosome formation | PMID 17671211; 17937911; 25633196; 28888991; 33399853; 36546850
- T842 phosphorylation: CTETFTGtLQYMAPE | domain Pkinase | process: transcription, altered | PMID 17937911
- S966 phosphorylation: NEYLRSIsLPVPVLV | function: molecular association, regulation; enzymatic activity, inhibited; activity, inhibited | process: apoptosis, altered; apoptosis, induced; apoptosis, inhibited; signaling pathway regulation; transcription, altered | protein binding: 14-3-3 beta (induced); 14-3-3 zeta (induced); TXN (induced); 14-3-3 gamma (induced); AIP1 (disrupted) | PMID 10411906; 14688258; 15094778; 17671211; 18794113; 19004820; 19920149; 24985705; 27514745
- S1033 phosphorylation: EDHSAPPsPEEKDSG | function: enzymatic activity, inhibited; phosphorylation | process: apoptosis, altered | PMID 15094778; 35438255
- K1083 sumoylation: GAEEPKLkWEHITTL | domain HisK-N-like | function: molecular association, regulation | process: apoptosis, inhibited | protein binding: ASK1 (disrupted); SUMO1 (induced) | note: ASK1 is not sumoylated but SUMO1 interaction inhibits the oligomerization  of ASK1 | PMID 16142216
- T1109 phosphorylation: DRKIIATtLSKLKLE | domain HisK-N-like | function: enzymatic activity, inhibited | process: carcinogenesis, induced | PMID 23608533
- T1326 phosphorylation: VNGADEDtISRFLAE | function: enzymatic activity, inhibited | process: carcinogenesis, induced | PMID 23608533

Protein: MAP3K5 (mitogen-activated protein kinase kinase kinase 5)
Protein type: EC 2.7.11.25; KINASE; Kinase, protein; Protein kinase, STE; Protein kinase, Ser/Thr (non-receptor)
UniProt: Q99683
